# yhfE to yhfF operon

Organism: Bacillus subtilis 168
Source: SubtiWiki

Genes in order:
1. yhfE (BSU_10200): unknown
2. yhfF (BSU_10210): unknown
